# ETS2 (ETS proto-oncogene 2, transcription factor)

Organism: Homo sapiens
Source: CollecTRI2
Regulator class: DNA-binding transcription factor
Content: signed links from curated resources and from text mining of abstracts (ExTRI2); counts in brackets are statements of an increase or a decrease

Activated targets (144):
- ABCB1 (ATP binding cassette subfamily B member 1): ExTRI2 (3 up, 0 down); PMID 22819965
- ACTA1 (actin alpha 1, skeletal muscle): ExTRI2; PMID 31641227
- AIRE (autoimmune regulator): ExTRI2; PMID 16890195
- AKT1 (AKT serine/threonine kinase 1): ExTRI2; PMID 29772431
- ANGPT1 (angiopoietin 1): ExTRI2; PMID 31763674
- ANGPT2 (angiopoietin 2): TRRUST, TFactS, DoRothEA_A (2 up, 0 down); PMID 15003510
- ANPEP (alanyl aminopeptidase, membrane): ExTRI2, TRRUST, TFactS, DoRothEA_A (11 up, 0 down); PMID 14507917, 7721782
- APP (amyloid beta precursor protein): ExTRI2, TRRUST, GEREDB (3 up, 0 down); PMID 12890557
- AURKA (aurora kinase A): ExTRI2 (2 up, 0 down); PMID 16532023
- BCL2L1 (BCL2 like 1): ExTRI2, NTNU Curated (19 up, 1 down); PMID 19179380, 19411629, 10082528, 16142752, 11278399, 15240733, 11027273, 19834061
- BGLAP (bone gamma-carboxyglutamate protein): ExTRI2, SIGNOR (2 up, 0 down); PMID 11175361, 17703088, 15900611
- BMP4 (bone morphogenetic protein 4): ExTRI2; PMID 23552073
- C1QTNF5 (C1q and TNF related 5): ExTRI2, NTNU Curated (4 up, 0 down); PMID 22740135
- CAT (catalase): ExTRI2 (2 up, 0 down); PMID 10510472, 2209540
- CCL2 (C-C motif chemokine ligand 2): ExTRI2 (2 up, 0 down); PMID 21700929, 18958307
- CCL3 (C-C motif chemokine ligand 3): ExTRI2; PMID 27659014, 15240733
- CCND1 (cyclin D1): GEREDB; PMID 7559524
- CD274 (CD274 molecule): ExTRI2; PMID 33824459
- CD34 (CD34 molecule): ExTRI2, TFactS (3 up, 0 down); PMID 7523384
- CD4 (CD4 molecule): ExTRI2, TFactS, GEREDB (3 up, 0 down); PMID 8356078
- CDK1 (cyclin dependent kinase 1): ExTRI2, TRRUST, TFactS, DoRothEA_A (2 up, 0 down); PMID 7867724, 12760745
- CDKN2A (cyclin dependent kinase inhibitor 2A): ExTRI2, HTRI, TRRUST, NTNU Curated, DoRothEA_A (7 up, 1 down); PMID 19340300, 17370299, 11234019, 12860972, 19160489, 18958307, 33156570
- CDX2 (caudal type homeobox 2): ExTRI2 (2 up, 1 down); PMID 17977525, 23552073, 20569982
- CGA (glycoprotein hormones, alpha polypeptide): TRRUST, TFactS, NTNU Curated, DoRothEA_A (4 up, 0 down); PMID 15637148, 22446105
- CGB3 (chorionic gonadotropin subunit beta 3): NTNU Curated; PMID 10940479
- CGB5 (chorionic gonadotropin subunit beta 5): ExTRI2 (3 up, 0 down); PMID 12511603
- CHRNE (cholinergic receptor nicotinic epsilon subunit): ExTRI2, TRRUST, TFactS, GEREDB, DoRothEA_A (5 up, 0 down); PMID 9677435, 9448324
- CSF1R (colony stimulating factor 1 receptor): ExTRI2, NTNU Curated (4 up, 0 down); PMID 8552081, 8981363, 9506963
- CSF2 (colony stimulating factor 2): ExTRI2, TRRUST, CytReg, GEREDB, DoRothEA_A (9 up, 0 down); PMID 12646185, 18094719
- CSF3R (colony stimulating factor 3 receptor): TRRUST, DoRothEA_A (2 up, 0 down); PMID 7964503
- CSK (C-terminal Src kinase): ExTRI2; PMID 26091350
- CTSB (cathepsin B): ExTRI2 (3 up, 0 down); PMID 34795667, 10701774
- CTSK (cathepsin K): ExTRI2 (2 up, 0 down); PMID 34795667
- CXCL3 (C-X-C motif chemokine ligand 3): ExTRI2; PMID 37542037
- CXCL8 (C-X-C motif chemokine ligand 8): ExTRI2, TRRUST, CytReg (4 up, 0 down); PMID 12438253, 14625302
- CYP11A1 (cytochrome P450 family 11 subfamily A member 1): ExTRI2; PMID 8885243
- CYP27A1 (cytochrome P450 family 27 subfamily A member 1): TFactS
- CYP2B6 (cytochrome P450 family 2 subfamily B member 6): ExTRI2; PMID 8885243
- DCTN6 (dynactin subunit 6): ExTRI2; PMID 28624205
- DENND2B (DENN domain containing 2B): ExTRI2; PMID 14972449
- DUSP5 (dual specificity phosphatase 5): ExTRI2; PMID 20554528
- DUSP6 (dual specificity phosphatase 6): ExTRI2, NTNU Curated (3 up, 0 down); PMID 18321244, 18848526, 20554528
- EGR1 (early growth response 1): ExTRI2, TRRUST, DoRothEA_A; PMID 9207063, 22198386, 9010223
- ELF5 (E74 like ETS transcription factor 5): ExTRI2; PMID 23552073
- EOMES (eomesodermin): ExTRI2; PMID 23552073
- ERG (ETS transcription factor ERG): TRRUST, DoRothEA_A (2 up, 0 down); PMID 7731694
- FGF1 (fibroblast growth factor 1): ExTRI2, NTNU Curated (2 up, 0 down); PMID 10849427
- FGL2 (fibrinogen like 2): GEREDB; PMID 18801734
- FLI1 (Fli-1 proto-oncogene, ETS transcription factor): ExTRI2, TRRUST, NTNU Curated, DoRothEA_A (4 up, 0 down); PMID 19829305
- FLT4 (fms related receptor tyrosine kinase 4): ExTRI2, NTNU Curated; PMID 21807940
- FN1 (fibronectin 1): ExTRI2; PMID 31641227
- FOS (Fos proto-oncogene, AP-1 transcription factor subunit): ExTRI2, DoRothEA_A (5 up, 0 down); PMID 33006713, 26590320, 9500466, 9010223
- FOXA2 (forkhead box A2): ExTRI2; PMID 31754329
- FOXO1 (forkhead box O1): ExTRI2; PMID 28624205
- FOXP3 (forkhead box P3): ExTRI2, NTNU Curated (2 up, 0 down); PMID 20427269
- GATA1 (GATA binding protein 1): NTNU Curated (2 up, 0 down); PMID 8510925
- GATA4 (GATA binding protein 4): ExTRI2; PMID 31821703
- HAND1 (heart and neural crest derivatives expressed 1): ExTRI2, GEREDB; PMID 20569982
- HAND2 (heart and neural crest derivatives expressed 2): ExTRI2; PMID 31821703
- HAVCR2 (hepatitis A virus cellular receptor 2): ExTRI2 (3 up, 0 down); PMID 37202419, 27439518
- HBEGF (heparin binding EGF like growth factor): ExTRI2, TFactS, NTNU Curated (3 up, 0 down); PMID 9111309
- HMOX1 (heme oxygenase 1): ExTRI2, NTNU Curated (10 up, 0 down); PMID 15590657, 20348279, 21437904
- HPGD (15-hydroxyprostaglandin dehydrogenase): ExTRI2, GEREDB (2 up, 0 down); PMID 10650939
- HPSE (heparanase): ExTRI2; PMID 12584571
- IBSP (integrin binding sialoprotein): SIGNOR (2 up, 0 down); PMID 11175361
- ICAM1 (intercellular adhesion molecule 1): ExTRI2, TRRUST, GEREDB, DoRothEA_A (5 up, 0 down); PMID 9572487, 18958307
- IL12B (interleukin 12B): ExTRI2, TRRUST, TFactS, GEREDB, DoRothEA_A (7 up, 0 down); PMID 10657616, 9497375, 9234715, 16518544, 8958954, 10542221, 14976188, 33390546
- IL1A (interleukin 1 alpha): ExTRI2; PMID 18094719
- IL5 (interleukin 5): ExTRI2, TRRUST, CytReg, GEREDB, DoRothEA_A (6 up, 0 down); PMID 10212281, 19487701
- IL9 (interleukin 9): ExTRI2 (2 up, 0 down); PMID 9497375, 9099678, 10542221, 33390546
- JUN (Jun proto-oncogene, AP-1 transcription factor subunit): ExTRI2 (5 up, 0 down); PMID 33006713, 9500466
- JUNB (JunB proto-oncogene, AP-1 transcription factor subunit): ExTRI2, NTNU Curated (8 up, 1 down); PMID 8943340, 31641227, 26590320
- KIT (KIT proto-oncogene, receptor tyrosine kinase): ExTRI2 (2 up, 0 down); PMID 9490676
- KLF5 (KLF transcription factor 5): ExTRI2; PMID 26590320
- KRT8 (keratin 8): ExTRI2, TFactS (3 up, 0 down); PMID 8892757, 7510396
- LAIR1 (leukocyte associated immunoglobulin like receptor 1): ExTRI2 (2 up, 0 down); PMID 29915163
- LCK (LCK proto-oncogene, Src family tyrosine kinase): TRRUST; PMID 7970721
- MDM2 (MDM2 proto-oncogene): ExTRI2, TRRUST, DoRothEA_A (2 up, 1 down); PMID 12750288, 17332326
- MEF2C (myocyte enhancer factor 2C): ExTRI2; PMID 31821703
- MGAT2 (alpha-1,6-mannosyl-glycoprotein 2-beta-N-acetylglucosaminyltransferase): ExTRI2; PMID 10749681
- MGAT5 (alpha-1,6-mannosylglycoprotein 6-beta-N-acetylglucosaminyltransferase): ExTRI2, TFactS (3 up, 0 down); PMID 10749681, 9235963
- MIR126 (microRNA 126): ExTRI2, GEREDB (5 up, 0 down); PMID 20671229, 29118970, 23811937, 26274316
- MIR223 (microRNA 223): ExTRI2 (2 up, 0 down); PMID 33821668
- MMP1 (matrix metallopeptidase 1): ExTRI2, TRRUST, NTNU Curated (2 up, 0 down); PMID 21244711, 22643222
- MMP13 (matrix metallopeptidase 13): ExTRI2, GEREDB (3 up, 0 down); PMID 8957070, 9573048, 23934123
- MMP2 (matrix metallopeptidase 2): ExTRI2, TRRUST, GEREDB, NTNU Curated (6 up, 0 down); PMID 19939245, 22108824, 31071529
- MMP3 (matrix metallopeptidase 3): ExTRI2, TRRUST, TFactS, GEREDB, NTNU Curated, DoRothEA_A (7 up, 1 down); PMID 10358095, 8957070, 9334186, 9573048, 23934123, 10527851, 14612405
- MMP9 (matrix metallopeptidase 9): ExTRI2, TRRUST, DoRothEA_A (4 up, 2 down); PMID 12438253, 22108824, 9573048, 19411629, 9639404, 14612405
- MSR1 (macrophage scavenger receptor 1): TRRUST, DoRothEA_A (2 up, 0 down); PMID 8114743
- MYB (MYB proto-oncogene, transcription factor): ExTRI2, GEREDB (3 up, 0 down); PMID 15064740
- MYC (MYC proto-oncogene, bHLH transcription factor): ExTRI2, TRRUST, GEREDB, DoRothEA_A (2 up, 0 down); PMID 22108824, 9500466, 18059336, 24968297
- MYCN (MYCN proto-oncogene, bHLH transcription factor): NTNU Curated; PMID 9285565
- MYL7 (myosin light chain 7): ExTRI2; PMID 15063784
- NAB2 (NGFI-A binding protein 2): ExTRI2, NTNU Curated (2 up, 0 down); PMID 18096076
- NEUROD1 (neuronal differentiation 1): ExTRI2; PMID 31754329
- NF1 (neurofibromin 1): ExTRI2, NTNU Curated (2 up, 0 down); PMID 15988004
- NFATC1 (nuclear factor of activated T cells 1): ExTRI2 (3 up, 0 down); PMID 33006713
- NODAL (nodal growth differentiation factor): ExTRI2; PMID 23552073
- NOS2 (nitric oxide synthase 2): ExTRI2, GEREDB (2 up, 0 down); PMID 12896968
- PCYT1A (phosphate cytidylyltransferase 1A, choline): ExTRI2, GEREDB, NTNU Curated (2 up, 0 down); PMID 19168148
- PDPN (podoplanin): ExTRI2; PMID 34795667
- PEBP1 (phosphatidylethanolamine binding protein 1): ExTRI2; PMID 15063784
- PLAAT3 (phospholipase A and acyltransferase 3): NTNU Curated; PMID 25024203
- PLAU (plasminogen activator, urokinase): ExTRI2, TFactS, NTNU Curated (10 up, 1 down); PMID 9605774, 7760840, 10454570, 16380248, 9639404, 9710599
- PSEN1 (presenilin 1): ExTRI2, TFactS, GEREDB, NTNU Curated, DoRothEA_A (7 up, 0 down); PMID 20036849, 18374905, 10942770, 12444985, 12750007, 12928043, 12890557
- PSPN (persephin): TFactS
- PTHLH (parathyroid hormone like hormone): ExTRI2, TFactS, DoRothEA_A (3 up, 0 down); PMID 12628005
- RAF1 (Raf-1 proto-oncogene, serine/threonine kinase): ExTRI2 (2 up, 0 down); PMID 18242507, 18242510
- RALA (RAS like proto-oncogene A): ExTRI2; PMID 34767674
- RUNX1 (RUNX family transcription factor 1): TFactS
- SERPINE1 (serpin family E member 1): ExTRI2; PMID 18958307
- SETDB1 (SET domain bifurcated histone lysine methyltransferase 1): GEREDB, NTNU Curated; PMID 18319327
- SH2D1A (SH2 domain containing 1A): ExTRI2, NTNU Curated (2 up, 0 down); PMID 15459902
- SIAH1 (siah E3 ubiquitin protein ligase 1): ExTRI2 (2 up, 0 down); PMID 28481365
- SIAH2 (siah E3 ubiquitin protein ligase 2): ExTRI2 (3 up, 0 down); PMID 27048589
- SIGLEC15 (sialic acid binding Ig like lectin 15): ExTRI2 (2 up, 0 down); PMID 36614238
- SLC26A3 (solute carrier family 26 member 3): ExTRI2; PMID 7935445
- SNAI1 (snail family transcriptional repressor 1): ExTRI2 (3 up, 0 down); PMID 35451213, 23552073
- SPARC (secreted protein acidic and cysteine rich): ExTRI2, SIGNOR (2 up, 0 down); PMID 11175361, 15523888
- SPP1 (secreted phosphoprotein 1): ExTRI2, TFactS, SIGNOR, NTNU Curated (3 up, 0 down); PMID 11175361, 10854070, 14990565, 17703088, 15523888, 15900611
- STAB1 (stabilin 1): ExTRI2; PMID 22334667
- SYK (spleen associated tyrosine kinase): ExTRI2, NTNU Curated (5 up, 0 down); PMID 22354960
- TAL1 (TAL bHLH transcription factor 1, erythroid differentiation factor): ExTRI2; PMID 16140924, 18094719
- TBX5 (T-box transcription factor 5): ExTRI2; PMID 31821703
- TEK (TEK receptor tyrosine kinase): ExTRI2; PMID 31763674
- TERT (telomerase reverse transcriptase): ExTRI2, TRRUST, TFactS, NTNU Curated, DoRothEA_A (5 up, 0 down); PMID 14611815, 17986575, 18586674, 21763315, 24101484, 25681309
- TFEC (transcription factor EC): ExTRI2; PMID 9973413
- TGFBR2 (transforming growth factor beta receptor 2): ExTRI2, TFactS; PMID 14976186
- THY1 (Thy-1 cell surface antigen): ExTRI2; PMID 34795667
- TIE1 (tyrosine kinase with immunoglobulin like and EGF like domains 1): ExTRI2; PMID 9973326
- TLR4 (toll like receptor 4): ExTRI2; PMID 15537384
- TLR9 (toll like receptor 9): ExTRI2, TRRUST, NTNU Curated (2 up, 0 down); PMID 15294971
- TMEM158 (transmembrane protein 158): ExTRI2; PMID 11822868
- TNC (tenascin C): ExTRI2, TRRUST, GEREDB, NTNU Curated (3 up, 0 down); PMID 10618716, 16245312
- TNF (tumor necrosis factor): ExTRI2, CytReg (5 up, 2 down); PMID 10913190, 12509451, 15240733, 36975761, 31785145
- TNFSF11 (TNF superfamily member 11): ExTRI2; PMID 34795667
- TNFSF14 (TNF superfamily member 14): CytReg; PMID 12215452
- TP53 (tumor protein p53): ExTRI2, TRRUST, NTNU Curated, DoRothEA_A (3 up, 0 down); PMID 10510472, 8649821
- TUG1 (taurine up-regulated 1): ExTRI2; PMID 37171262
- UCA1 (urothelial cancer associated 1): ExTRI2, NTNU Curated (4 up, 0 down); PMID 24069250, 26238511
- VCAM1 (vascular cell adhesion molecule 1): ExTRI2; PMID 21700929, 17431880, 23789107
- VIM (vimentin): ExTRI2 (2 up, 0 down); PMID 31641227, 29111780
- VWF (von Willebrand factor): ExTRI2, TRRUST, TFactS, DoRothEA_A; PMID 9444957
- WNT3 (Wnt family member 3): ExTRI2; PMID 23552073

Repressed targets (25):
- BIRC3 (baculoviral IAP repeat containing 3): ExTRI2, NTNU Curated (1 up, 1 down); PMID 19411629
- BRCA1 (BRCA1 DNA repair associated): ExTRI2, GOA, DoRothEA_A (0 up, 5 down); PMID 12637547
- CDH1 (cadherin 1): ExTRI2; PMID 29111780
- CDK10 (cyclin dependent kinase 10): ExTRI2 (1 up, 3 down); PMID 33006713
- CDKN1A (cyclin dependent kinase inhibitor 1A): ExTRI2, TRRUST, NTNU Curated (3 up, 2 down); PMID 11114728, 10982390, 14612405
- CHGA (chromogranin A): ExTRI2, TFactS (2 up, 1 down); PMID 22446105
- ERBB2 (erb-b2 receptor tyrosine kinase 2): ExTRI2, GEREDB (2 up, 1 down); PMID 19109434, 16007139, 14612405
- ESRRB (estrogen related receptor beta): ExTRI2 (1 up, 1 down); PMID 20569982
- IFNA1 (interferon alpha 1): ExTRI2 (0 up, 2 down); PMID 29332592
- IFNB1 (interferon beta 1): ExTRI2; PMID 31785145
- IL10 (interleukin 10): ExTRI2 (0 up, 2 down); PMID 31841990, 29332592
- IL1B (interleukin 1 beta): ExTRI2 (0 up, 2 down); PMID 36975761
- IL2 (interleukin 2): ExTRI2, NTNU Curated (0 up, 9 down); PMID 14735145, 27815505, 29332592, 29354130
- IL4 (interleukin 4): ExTRI2 (0 up, 2 down); PMID 29332592, 21584592
- IL6 (interleukin 6): ExTRI2 (1 up, 9 down); PMID 21700929, 31810605, 31785145, 36975761
- INS (insulin): ExTRI2; PMID 31754329
- MAPK14 (mitogen-activated protein kinase 14): ExTRI2; PMID 31785145
- MAPK8 (mitogen-activated protein kinase 8): ExTRI2; PMID 31785145
- MPO (myeloperoxidase): ExTRI2; PMID 31841990
- PRL (prolactin): ExTRI2, NTNU Curated (1 up, 1 down); PMID 8114693, 16616120
- RELA (RELA proto-oncogene, NF-kB subunit): ExTRI2 (1 up, 1 down); PMID 31785145, 33006713
- SLTM (SAFB like transcription modulator): ExTRI2 (0 up, 2 down); PMID 23659968
- STAT1 (signal transducer and activator of transcription 1): ExTRI2; PMID 37524226
- THBS1 (thrombospondin 1): NTNU Curated; PMID 23933487
- VEGFA (vascular endothelial growth factor A): ExTRI2 (0 up, 2 down); PMID 26274316

Targets with no sign in the literature, given a positive sign by the database's default rules (37):
- NR2F2 (nuclear receptor subfamily 2 group F member 2): ExTRI2, GEREDB; PMID 15541767
- ETV4 (ETS variant transcription factor 4): ExTRI2; PMID 7760840
- ITGA2B (integrin subunit alpha 2b): ExTRI2; PMID 8417360
- CST3 (cystatin C): ExTRI2; PMID 15523888
- LUM (lumican): ExTRI2; PMID 15523888
- TWIST1 (twist family bHLH transcription factor 1): ExTRI2; PMID 29299035
- MIR1295A (microRNA 1295a): ExTRI2; PMID 37171262
- PDE7A (phosphodiesterase 7A): TRRUST, DoRothEA_A; PMID 12737631
- CD163 (CD163 molecule): TRRUST, TFactS, DoRothEA_A; PMID 10725797
- CCL4 (C-C motif chemokine ligand 4): ExTRI2; PMID 27659014
- MAPT (microtubule associated protein tau): ExTRI2; PMID 10329345
- CCNA2 (cyclin A2): ExTRI2; PMID 7867724
- CSF3 (colony stimulating factor 3): ExTRI2; PMID 21584592
- CSF1 (colony stimulating factor 1): GEREDB; PMID 19109434
- MIMT1 (MER1 repeat containing imprinted transcript 1): ExTRI2; PMID 1741383
- IFNE (interferon epsilon): NTNU Curated; PMID 24348910
- RNF11 (ring finger protein 11): TFactS
- BRD4 (bromodomain containing 4): ExTRI2; PMID 28474232
- POU5F1 (POU class 5 homeobox 1): ExTRI2; PMID 29299035
- GPR18 (G protein-coupled receptor 18): ExTRI2; PMID 32346408
- FOSL1 (FOS like 1, AP-1 transcription factor subunit): TFactS, DoRothEA_A
- NPPB (natriuretic peptide B): ExTRI2; PMID 33821668
- NPPA (natriuretic peptide A): ExTRI2; PMID 33821668
- PLAA (phospholipase A2 activating protein): ExTRI2; PMID 10644453
- CXCL6 (C-X-C motif chemokine ligand 6): ExTRI2; PMID 27659014
- JAK3 (Janus kinase 3): HTRI, DoRothEA_A; PMID 12794134
- KCNJ6 (potassium inwardly rectifying channel subfamily J member 6): ExTRI2; PMID 8406490
- SOD1 (superoxide dismutase 1): ExTRI2; PMID 2923930
- BTG2 (BTG anti-proliferation factor 2): ExTRI2; PMID 15523888
- CXCL10 (C-X-C motif chemokine ligand 10): ExTRI2; PMID 27659014
- TSPO (translocator protein): ExTRI2; PMID 30412797
- GBA1 (glucosylceramidase beta 1): TFactS
- ETS1 (ETS proto-oncogene 1, transcription factor): ExTRI2, GEREDB; PMID 1501883, 2284095
- SGPP1 (sphingosine-1-phosphate phosphatase 1): TFactS
- FLT1 (fms related receptor tyrosine kinase 1): TFactS
- HMGN1 (high mobility group nucleosome binding domain 1): ExTRI2; PMID 1970797
- CD79A (CD79a molecule): ExTRI2, NTNU Curated; PMID 1409581
